YIF1A
Organism: Homo sapiens
Identifier: O95070
Protein name: Protein YIF1A

Regulation collected from pathway and interaction resources:
GPR37 (Prosaposin receptor GPR37) acts on YIF1A [Cellinker; PMID 28298427]
Binding partners, no direction known: TMEM17 [HuRI, IntAct; PMID 32296183]; VAPA [HINT, IntAct; PMID 23736259, 26496610]; YIPF5 [HINT, HPRD, HuRI, IntAct; PMID 15990086, 26496610, 35271311, 23736259, 32296183]

Intercellular roles and location: adhesion, cell adhesion, intracellular, plasma membrane, transmembrane